HSE1 (SGD:S000000994)
Organism: Saccharomyces cerevisiae S288C
Type: Gene Ontology causal activity model

Annotated activities:
- HSE1 acts in ATP export [mutant phenotype: PMID 26585826]
- HSE1 acts in microautophagy [mutant phenotype: PMID 31740006]
- HSE1 acts in protein targeting to vacuole [mutant phenotype: PMID 12055639]
- HSE1 acts in late endosome to vacuole transport [mutant phenotype: PMID 12055639]
- HSE1 has ubiquitin binding [direct assay: PMID 20150893]
Other statements:
- HSE1 (located in endosome) [direct assay: PMID 12055639]
- HSE1 (located in vacuolar membrane) [direct assay: PMID 31740006]
- HSE1 (part of ESCRT-0 complex) [physical interaction: PMID 12055639]